RTK/PI3K/Akt signaling
Aberrant Signaling Pathways in Glioma. Mitsutoshi Nakada, et al. Cancers (Basel). 2011 Sep;3(3):3242-3278. PMC3759196, F6

RTK/PI3K/Akt signaling. The binding of RTK, including EGFR and PDGFR, by the p85 subunit of PI3K results in activation of the catalytic subunit (p110), which then catalyzes phosphorylation of PI 3,4-bisphosphate (PiP2) into 3,4,5-triphosphate (PiP3). Inversely, PTEN turns PiP3 into PiP2. PiP3 in turn activates phosphoinositide-dependent kinase-1 (PDK1), which phosphorylates Thr308 of Akt, while Ser473 of Akt is phosphorylated by mTORC2. Activated Akt then inactivates TSC1/TSC2 suppressor complex, which in turn activates mTORC1 as a result. The signaling pathway affects multiple cellular processes including cell survival, proliferation, and motility. Solid and dashed arrows indicate activation and suppression, respectively.

Possible Homo sapiens genes, matched automatically to the figure's text: PTEN, PDK1, TSC2, TSC1
